TADA1: pathway-derived functional interactions
Reactome functional interaction network. Organism: Homo sapiens.

- TADA1 is functionally linked, without direction, to [same complex] ATXN7, ATXN7L3, ENY2, KAT2A, SAP130, SGF29, SUPT20H, SUPT3H, SUPT7L, TADA2B, TADA3, TAF10, TAF12, TAF5L, TAF6L, TAF9, TRRAP, USP22.